MNXR147602: Secondary-alcohol:oxygen oxidoreductase

Reaction: R-CHOH-R' + O2 = H2O2 + R-CO-R'
Not balanced or not checked.

The same reaction in each source database:
- ModelSEED rxn14369 (Secondary-alcohol:oxygen oxidoreductase): O2 + R-CHOH-R' = H2O2 + R-CO-R'
